EC 3.5.1.88: peptide deformylase (BRENDA) (part 3 of 12)
Reaction: formyl-L-methionyl peptide + H2O = formate + methionyl peptide

Guilloteau, J.P.; Mathieu, M.; Giglione, C.; Blanc, V.; Dupuy, A.; Chevrier, M.; Gil, P.; Famechon, A.; Meinnel, T.; Mikol, V. The crystal structures of four peptide deformylases bound to the antibiotic actinonin reveal two distinct types: a platform for the structure-based design of antibacterial agents (2002), J. Mol. Biol., 320, 951-962.
Organisms: Escherichia coli, Geobacillus stearothermophilus, Pseudomonas aeruginosa, Staphylococcus aureus, Staphylococcus aureus RN4220
Protein: def (P0A6K3) [Escherichia coli]; def2 (O31410) [Geobacillus stearothermophilus]; def (Q9I7A8) (strain ATCC27853) [Pseudomonas aeruginosa]; def (P68826) [Staphylococcus aureus, Staphylococcus aureus RN4220]
Natural substrates and products: N-formyl-L-methionine-polypeptide + H2O -> formate + L-methionine-polypeptide (involved in polypeptide synthesis by removal of the formyl-group from methionine in growing polypeptides) [Escherichia coli, Geobacillus stearothermophilus, Pseudomonas aeruginosa, Staphylococcus aureus, Staphylococcus aureus RN4220]
Metals and ions: Co2+ (can replace Fe2+ without loss of activity, enhances stability) [Escherichia coli, Geobacillus stearothermophilus, Pseudomonas aeruginosa, Staphylococcus aureus]; Fe2+ (required) [Escherichia coli, Geobacillus stearothermophilus, Pseudomonas aeruginosa, Staphylococcus aureus]; Ni2+ (can replace Fe2+ without loss of activity, enhances stability) [Escherichia coli, Geobacillus stearothermophilus, Pseudomonas aeruginosa, Staphylococcus aureus]
Inhibitors (-): actinonin [Escherichia coli, Geobacillus stearothermophilus, Pseudomonas aeruginosa, Staphylococcus aureus]
Stability: Ni2+ and Co2+ increase stability compared to the Fe2+ enzyme [Geobacillus stearothermophilus, Pseudomonas aeruginosa, Staphylococcus aureus]; Ni2+ and Co2+ increases stability compared to the Fe2+ enzyme [Escherichia coli]
Crystal structure: vapor diffusion method [Escherichia coli, Geobacillus stearothermophilus, Pseudomonas aeruginosa, Staphylococcus aureus]
Cloning: expressed in an Escherichia coli deficiency strain [Pseudomonas aeruginosa, Staphylococcus aureus]
Purification: recombinant enzyme [Pseudomonas aeruginosa, Staphylococcus aureus]
Application: drug development (potential target or the development of new antibacterial agents) [Escherichia coli, Geobacillus stearothermophilus, Pseudomonas aeruginosa, Staphylococcus aureus]

Kreusch, A.; Spraggon, G.; Lee, C.C.; Klock, H.; McMullan, D.; Ng, K.; Shin, T.; Vincent, J.; Warner, I.; Ericson, C.; Lesley, S.A. Structure analysis of peptide deformylases from Streptococcus pneumoniae, Staphylococcus aureus, Thermotoga maritima and Pseudomonas aeruginosa: snapshots of the oxygen sensitivity of peptide deformylase (2003), J. Mol. Biol., 330, 309-321.
Organisms: Escherichia coli, Plasmodium falciparum, Pseudomonas aeruginosa, Staphylococcus aureus, Staphylococcus aureus ATCC 2913, Streptococcus pneumoniae, Thermotoga maritima, Thermotoga maritima MSB8 / DSM 3109 / ATCC 43589
Protein: def (P0A6K3) [Escherichia coli]; def (Q9I7A8) (strain ATCC27853) [Pseudomonas aeruginosa]; def (P68826) (strain ATCC2913) [Staphylococcus aureus, Staphylococcus aureus ATCC 2913]; def (Q9F2F0) (strain ATCC6305) [Streptococcus pneumoniae]; def (P96113) [Thermotoga maritima, Thermotoga maritima MSB8 / DSM 3109 / ATCC 43589]
Natural substrates and products: N-formyl-L-methionine-polypeptide + H2O -> formate + L-methionine-polypeptide (involved in polypeptide synthesis by removal of the formyl-group from methionine in growing polypeptides) [Plasmodium falciparum, Escherichia coli, Pseudomonas aeruginosa, Staphylococcus aureus, Streptococcus pneumoniae, Thermotoga maritima, Staphylococcus aureus ATCC 2913, Thermotoga maritima MSB8 / DSM 3109 / ATCC 43589]
Metals and ions: Co2+ (can replace Fe2+ without loss of activity, enhances stability) [Plasmodium falciparum, Escherichia coli, Staphylococcus aureus, Streptococcus pneumoniae, Thermotoga maritima]; Fe2+ (required, irreversible oxidation to Fe3+ results in almost complete loss of activity) [Plasmodium falciparum, Escherichia coli, Staphylococcus aureus, Streptococcus pneumoniae, Thermotoga maritima]; Ni2+ (can replace Zn2+) [Pseudomonas aeruginosa]; Ni2+ (can replace Fe2+ without loss of activity, enhances stability) [Plasmodium falciparum, Escherichia coli, Staphylococcus aureus, Streptococcus pneumoniae, Thermotoga maritima]; Zn2+ (required) [Pseudomonas aeruginosa]
Oxidation stability: instable towards oxidation due to the oxidation of the metal ligating cysteine residue [Plasmodium falciparum, Escherichia coli, Pseudomonas aeruginosa, Staphylococcus aureus, Streptococcus pneumoniae, Thermotoga maritima]
Crystal structure: sitting drop vapor diffusion method [Plasmodium falciparum, Escherichia coli, Pseudomonas aeruginosa, Staphylococcus aureus, Streptococcus pneumoniae, Thermotoga maritima]
Cloning: expressed as His-tag fusion protein in Escherichia coli [Pseudomonas aeruginosa, Staphylococcus aureus, Streptococcus pneumoniae, Thermotoga maritima]
Purification: recombinant enzyme using His-tag [Pseudomonas aeruginosa, Staphylococcus aureus, Streptococcus pneumoniae, Thermotoga maritima]
Application: drug development (potential target or the development of new antibacterial agents) [Plasmodium falciparum, Escherichia coli, Pseudomonas aeruginosa, Staphylococcus aureus, Streptococcus pneumoniae, Thermotoga maritima]

Kamo, M.; Kudo, N.; Lee, W.C.; Motoshima, H.; Tanokura, M. Crystallization and preliminary X-ray crystallographic analysis of peptide deformylase from Thermus thermophilus HB8 (2004), Acta Crystallogr. Sect. D, 60, 1299-1300.
Organisms: Thermus thermophilus
Natural substrates and products: formyl-L-methionyl peptide + H2O -> formate + methionyl peptide
Metals and ions: Fe2+ (Ni2+ or Co2+ leads to the retention of almost full catalytic activity)
Crystal structure: by the hanging drop vapour-diffusiuon method using PEG 4000 as a precipitant
Cloning: into pET-vector for expression in Escherichia coli strain BL21(DE3)
Purification: using a TSKgel Blue 5pw column, a Mono Q 10/10 column and a Bio-Scale CHT10-I column
Names used: Thermus thermophilus; peptide deformylase

Park, J.K.; Moon, J.H.; Kim, J.H.; Kim, E.E. Crystallization and preliminary X-ray crystallographic analysis of peptide deformylase (PDF) from Bacillus cereus in ligand-free and actinonin-bound forms (2005), Acta Crystallogr. Sect. F, 61, 150-152.
Organisms: Bacillus cereus
Natural substrates and products: formyl-L-methionyl peptide + H2O -> formate + methionyl peptide
Metals and ions: Fe2+; Ni2+
Inhibitors (-): actinonin
Molecular weight: 17480 Da
Crystal structure: inhibitor free structure, 1.7 A resolution - peptide deformylase-actinonin complex, 2.0 A resolution
Cloning: into pET28a vector for overexpression of the recombinant protein in Escherichia BL21(DE3) cells
Purification: using a Ni2+-chelated Hi-trap chelating column and gelfiltation on a Superdex-75 prep-grade column
Application: medicine (peptide deformylase has been considered as a potential target in antimicrobial chemotherapy)
Names used: BcPDF; Bacillus cereus; peptide deformylase

Saxena, R.; Chakraborti, P.K. The carboxy-terminal end of the peptide deformylase from Mycobacterium tuberculosis is indispensable for its enzymatic activity (2005), Biochem. Biophys. Res. Commun., 332, 418-425.
Organisms: Mycobacterium tuberculosis
Natural substrates and products: formyl-L-methionyl peptide + H2O -> formate + methionyl peptide
Substrates and products: N-formyl-L-Met-L-Ala + H2O -> formate + L-Met-L-Ala; N-formylmethionine-alanine + H2O -> formate + methionyl-alanine
Metals and ions: Fe2+; Zn2+
Inhibitors (-): 1,10-phenanthroline; actinonin
Ki: 0.0000197 mM for (25R)-3beta-hydroxycholest-5-en-27-oate (19.7 nM calculated value for the Mycobacterium tuberculosis enzyme)
KM: 4.1 mM for N-formyl-L-Met-L-Ala
Variants: C106S (inactive mutant); DELTA182-197 (deletion mutant, amino acids 182-197 were removed from the carboxy-terminal end, inactive); H148A (inactive mutant); H152A (inactive mutant)
Molecular weight: 31000 Da (SDS-PAGE, Western blotting using an anti-his tag antibody)
pH optimum: 7.4 (activity assay)
Temperature optimum: 30 °C (mPDF, activity assay)
Temperature range: 20-30 °C
Cloning: into pET28c vector for over-expression in Escherichia coli strain BL21(DE3)
Purification: on Ni-NTA column
Renaturation: solubilized with 3 M urea
Names used: mPDF; peptide deformylase

Yuan, Z.; White, R.J. The evolution of peptide deformylase as a target: contribution of biochemistry, genetics and genomics (2006), Biochem. Pharmacol., 71, 1042-1047.
Organisms: Bacteria
Inhibitors (-): reverse hydroxamates
Application: medicine (target for antibacterial agents)
Names used: Bacteria; peptide deformylase

Molteni, V.; He, X.; Nabakka, J.; Yang, K.; Kreusch, A.; Gordon, P.; Bursulaya, B.; Warner, I.; Shin, T.; Biorac, T.; Ryder, N.S.; Goldberg, R.; Doughty, J.; He, Y. Identification of novel potent bicyclic peptide deformylase inhibitors (2004), Bioorg. Med. Chem. Lett., 14, 1477-1481.
Organisms: Staphylococcus aureus
Natural substrates and products: formyl-L-methionyl peptide + H2O -> formate + methionyl peptide
Metals and ions: Ni
Inhibitors (-): actinonin; analogues of actinonin (35 different compounds were synthesized and compared to the inhibitory activity of actinonin)
Crystal structure: Ni-peptide deformylase from Pseudomonas aeruguinosa was co-crystallized with inhibitor
Application: medicine (peptide deformylase has been considered an attractive target for antibacterial chemotherapy)
Names used: Staphylococcus aureus; peptide deformylase

Cali, P.; Naerum, L.; Mukhija, S.; Hjelmencrantz, A. Isoxazole-3-hydroxamic acid derivatives as peptide deformylase inhibitors and potential antibacterial agents (2004), Bioorg. Med. Chem. Lett., 14, 5997-6000.
Organisms: Escherichia coli, Staphylococcus aureus
Protein: def (P0A6K3) [Escherichia coli]
Natural substrates and products: formyl-L-methionyl peptide + H2O -> formate + methionyl peptide [Staphylococcus aureus, Escherichia coli]
Inhibitors (-): actinonin [Escherichia coli, Staphylococcus aureus]; BB-83698 [Staphylococcus aureus]; isoxazole-3-hydroxamic acids (23 different compounds were synthesized and compared to the inhibitory activity of actinonin) [Escherichia coli, Staphylococcus aureus]; reverse hydroxamate (British Biotech BB-83698) [Escherichia coli]
Application: medicine (peptide deformylase represents a target for the discovery of broad spectrum antibacterial drugs) [Staphylococcus aureus, Escherichia coli]
Names used: Staphylococcus aureus []; Escherichia coli []; peptide deformylase [Staphylococcus aureus, Escherichia coli]

Jain, R.; Chen, D.; White, R.J.; Patel, D.V.; Yuan, Z. Bacterial Peptide deformylase inhibitors: a new class of antibacterial agents (2005), Curr. Med. Chem., 12, 1607-1621.
Organisms: Haemophilus influenzae
Natural substrates and products: formyl-L-methionyl peptide + H2O -> formate + methionyl peptide
Metals and ions: Fe2+; Ni2+; Zn2+
Inhibitors (-): 2-oxo-pyrrolidine with chelators; 2-thioxo-4-thiazolidinone N-hexanoic acid (IC50 against Escherichia coli peptide deformylase: 0.00166 mM); actinonin (IC50 against Escherichia coli peptide deformylase: 0.0000003 mM); aldehyde peptide (IC50 against Escherichia coli peptide deformylase: 0.01 mM); alkyl-succinate-proline hydroxamate (IC50 against Escherichia coli peptide deformylase: 0.000004-0.000010 mM); benzimidazole N-formyl hydroxylamine; benzothiazinone derivatives (IC50: 0.000005 mM); benzothiazolylidene hydroxamic acid derivatives (IC50 against Escherichia coli peptide deformylase: 0.00104 mM); beta-sulfonylhydroxamic acid (IC50 against Escherichia coli peptide deformylase: 0.000016 mM); carbamate N-formyl hydroxylamine; heteroarylaryl(P2'/P3')N-formyl hydroxylamine; hydantoin (IC50 against Escherichia coli peptide deformylase: 0.0002 mM); hydrazide N-formyl hydroxylamine; isoxazole-3-hydroxamic acid derivatives (IC50 against Escherichia coli peptide deformylase: 0.0034 mM); N-alkyl urea hydroxamate (IC50 against Escherichia coli peptide deformylase: 0.000003 mM); N-hydroxy urea (IC50 against Escherichia coli peptide deformylase: 0.0022 mM); N-hydroxy-2-(substituted phenyl) acetamide; N-hydroxy-N-(3-hydrazino-3-oxopropyl)formamide; N-substituted methionine hydrazide (IC50 against Escherichia coli peptide deformylase: 0.2 mM); N-sulfonyl-L-Val-L-Leu-hydroxamate; pseudopeptide metabolites (IC50 against Escherichia coli peptide deformylase: 0.000030 mM); pyrrolidine bicyclic(P2'/P3')compounds; quinazoline hydroxamic acid (IC50 against Escherichia coli peptide deformylase: 0.00012 mM); thio peptide (IC50 against Escherichia coli peptide deformylase: 0.000019 mM, thiol chelating group combined with the best substrate motif); thiol peptide (IC50 against Escherichia coli peptide deformylase: 0.0025 mM, designed based on the best substrate identified); thyropropic acid derivatives (IC50 against Escherichia coli peptide deformylase: 0.001 mM); urea analogs(P2'/P3')of N-formyl hydroxylamine
IC50: 0.0000003 mM for actinonin (IC50 against Escherichia coli peptide deformylase: 0.0000003 mM); 0.000003 mM for N-alkyl urea hydroxamate (IC50 against Escherichia coli peptide deformylase: 0.000003 mM); 0.000004-0.00001 mM for alkyl-succinate-proline hydroxamate (IC50 against Escherichia coli peptide deformylase: 0.000004-0.000010 mM); 0.000005 mM for benzothiazinone derivatives (IC50: 0.000005 mM); 0.000016 mM for beta-sulfonylhydroxamic acid (IC50 against Escherichia coli peptide deformylase: 0.000016 mM); 0.000019 mM for thio peptide (IC50 against Escherichia coli peptide deformylase: 0.000019 mM, thiol chelating group combined with the best substrate motif); 0.00003 mM for pseudopeptide metabolites (IC50 against Escherichia coli peptide deformylase: 0.000030 mM); 0.00012 mM for quinazoline hydroxamic acid (IC50 against Escherichia coli peptide deformylase: 0.00012 mM); 0.0002 mM for hydantoin (IC50 against Escherichia coli peptide deformylase: 0.0002 mM); 0.001 mM for thyropropic acid derivatives (IC50 against Escherichia coli peptide deformylase: 0.001 mM); 0.00104 mM for benzothiazolylidene hydroxamic acid derivatives (IC50 against Escherichia coli peptide deformylase: 0.00104 mM); 0.00166 mM for 2-thioxo-4-thiazolidinone N-hexanoic acid (IC50 against Escherichia coli peptide deformylase: 0.00166 mM); 0.0022 mM for N-hydroxy urea (IC50 against Escherichia coli peptide deformylase: 0.0022 mM); 0.0025 mM for thiol peptide (IC50 against Escherichia coli peptide deformylase: 0.0025 mM, designed based on the best substrate identified); 0.0034 mM for isoxazole-3-hydroxamic acid derivatives (IC50 against Escherichia coli peptide deformylase: 0.0034 mM); 0.01 mM for aldehyde peptide (IC50 against Escherichia coli peptide deformylase: 0.01 mM); 0.2 mM for N-substituted methionine hydrazide (IC50 against Escherichia coli peptide deformylase: 0.2 mM)
Oxidation stability: ferrous ion in peptide deformylase is very unstable and is quickly and irreversibly oxidized to the ferric ion under laboratory conditions, resulting in an inactive enzyme.
Application: medicine (target for the development of new antibacterial drugs)
Names used: Haemophilus influenzae; peptide deformylase

Chae, P.S.; Kim, M.; Jeung, C.; Lee, S.D.; Park, H.; Lee, S.; Suh, J. Peptide-cleaving catalyst selective for peptide deformylase (2005), J. Am. Chem. Soc., 127, 2396-2397.
Organisms: Escherichia coli
Natural substrates and products: formyl-L-methionyl peptide + H2O -> formate + methionyl peptide
Metals and ions: Fe2+; Zn2+
Inhibitors (-): Co(III)1 (peptide cleaving catalyst)
Oxidation stability: active peptide deformylase has an Fe2+ ion in the active site, which reacts readily with oxygen. To obtain a stable variant, Fe ist often substituted with Zn.
Application: medicine (target of antibiotic drugs)
Names used: Escherichia coli; peptide deformylase

Saxena, R.; Chakraborti, P.K. Identification of regions involved in enzymatic stability of peptide deformylase of Mycobacterium tuberculosis (2005), J. Bacteriol., 187, 8216-8220.
Organisms: Mycobacterium tuberculosis
Natural substrates and products: formyl-L-methionyl peptide + H2O -> formate + methionyl peptide
Substrates and products: N-formylmethionine-alanine + H2O -> formate + methionyl-alanine
Metals and ions: Fe2+
Localisation: cytoplasm
Variants: DELTA182-197 (deletion mutant, amino acids 182-197 were removed from the carboxy-terminal end, inactive)
Subunits: multimer (mPDF in solution shows a molecular mass of 100 kDa, several mixed fractions of different mutants display enzyme activity)
Molecular weight: 22600 Da (calculated molecular mass); 31000 Da (SDS-PAGE, Western blotting using an anti-his tag antibody)
Cloning: into pET28c vector for over-expression in Escherichia coli strain BL21(DE3)
Purification: on Ni-NTA column
Renaturation: solubilized with 3 M urea
Names used: mPDF; peptide deformylase

Fieulaine, S.; Juillan-Binard, C.; Serero, A.; Dardel, F.; Giglione, C.; Meinnel, T.; Ferrer, J.L. The crystal structure of mitochondrial (Type 1A) peptide deformylase provides clear guidelines for the design of inhibitors specific for the bacterial forms (2005), J. Biol. Chem., 280, 42315-42324.
Organisms: Arabidopsis thaliana
Natural substrates and products: formyl-L-methionyl peptide + H2O -> formate + methionyl peptide
Metals and ions: Zn2+
Inhibitors (-): actinonin
Subunits: dimer
Molecular weight: 40000 Da (gel filtration)
Crystal structure: using the sitting drop vapor diffusion method, two crystal forms diffract with a resolution of 2.8-2.9 A, third form yield a data set at 3.4 A resolution
Cloning: for over-expression in Escherichia coli
Purification: using a Hi-Trap chelating HP nickel affinity column
Application: medicine (peptide deformylase inhibitors have a strong potential to be used as antibiotics)
Names used: AtPDF1A; Arabidopsis thaliana; peptide deformylase

Zhou, Z.; Song, X.; Gong, W. Novel conformational states of peptide deformylase from pathogenic bacterium Leptospira interrogans: implications for population shift (2005), J. Biol. Chem., 280, 42391-42396.
Organisms: Leptospira interrogans
Protein: def (Q93LE9)
Natural substrates and products: formyl-L-methionyl peptide + H2O -> formate + methionyl peptide
Inhibitors (-): actinonin
Subunits: dimer
pH range: 6.5-8
Crystal structure: hanging drop method, five LiPDF structures, resolution from 2.3-3.1 A
Application: medicine (peptide deformylase is a target for novel antibiotics)
Names used: LiPDF; Leptospira interrogans; peptide deformylase

Lee, M.D.; She, Y.; Soskis, M.J.; Borella, C.P.; Gardner, J.R.; Hayes, P.A.; Dy, B.M.; Heaney, M.L.; Philips, M.R.; Bornmann, W.G.; Sirotnak, F.M.; Scheinberg, D.A. Human mitochondrial peptide deformylase, a new anticancer target of actinonin-based antibiotics (2004), J. Clin. Invest., 114, 1107-1116.
Organisms: Homo sapiens
Protein: PDF (Q9HBH1)
Natural substrates and products: formyl-L-methionyl peptide + H2O -> formate + methionyl peptide
Substrates and products: formyl-Met-Ala-His-Ala + H2O -> formate + methionyl-Ala-His-Ala (fMAHA); formyl-Met-Ala-Ser + H2O -> formate + Met-Ala-Ser (fMAS); formyl-Met-Thr-Met-His + H2O -> formate + methionyl-Thr-Met-His (fMTMH)
Inhibitors (-): actinonin (IC50: 0.000043 mM); siRNA HsPDF 581-601 (transfection of HeLa cells); siRNA HsPDF 659-679 (transfection of HeLa cells); SKI-AC-1 (IC50: 0.000072 mM, actionin analog); SKI-AC-10 (IC50: 0.000078 mM, actionin analog); SKI-AC-11101 (IC50: 0.000076 mM, actionin analog); SKI-AC-111101 (IC50: 0.0000600 mM, actionin analog); SKI-AC-111110 (IC50: 0.000427 mM, actionin analog); SKI-AC-111111 (IC50: 0.000069 mM, actionin analog); SKI-AC-111112 (IC50: 0.000234 mM, actionin analog); SKI-AC-111113 (IC50: 0.000177 mM, actionin analog); SKI-AC-111114 (IC50: 0.000300 mM, actionin analog); SKI-AC-11112 (IC50: 0.000365 mM, actionin analog); SKI-AC-11113 (IC50: 0.000500 mM, actionin analog); SKI-AC-11114 (IC50: 0.000276 mM, actionin analog); SKI-AC-11115 (IC50: 0.000473 mM, actionin analog); SKI-AC-11116 (IC50: 0.000335 mM, actionin analog); SKI-AC-11117 (IC50: 0.000086 mM, actionin analog); SKI-AC-11118 (IC50: 0.000115 mM, actionin analog); SKI-AC-11119 (IC50: 0.000134 mM, actionin analog); SKI-AC-11128 (IC50: 0.000522 mM, actionin analog); SKI-AC-11138 (IC50: 0.000500 mM, actionin analog); SKI-AC-11148 (IC50: 0.0000600 mM, actionin analog); SKI-AC-11158 (IC50: 0.000500 mM, actionin analog); SKI-AC-11168 (IC50: 0.000192 mM, actionin analog); SKI-AC-11178 (IC50: 0.000200 mM, actionin analog); SKI-AC-11188 (IC50: 0.000120 mM, actionin analog); SKI-AC-11198 (IC50: 0.000090 mM, actionin analog); SKI-AC-3 (IC50: 0.000500 mM, actionin analog); SKI-AC-5 (IC50: 0.000400 mM, actionin analog); SKI-AC-51121 (IC50: 0.000400 mM, actionin analog); SKI-AC-6 (IC50: 0.000097 mM, actionin analog); SKI-AC-8 (IC50: 0.000093 mM, actionin analog); SKI-AC-9 (IC50: 0.000151 mM, actionin analog); SKI-AC-I-18 (IC50: 0.000404 mM, actionin analog); SKI-AC-I-19 (IC50: 0.000239 mM, actionin analog)
IC50: 0.000043 mM for GLLI (IC50: 0.000043 mM); 0.00006 mM for SKI-AC-111101 (IC50: 0.0000600 mM, actionin analog); 0.00006 mM for SKI-AC-11148 (IC50: 0.0000600 mM, actionin analog); 0.000069 mM for SKI-AC-111111 (IC50: 0.000069 mM, actionin analog); 0.000072 mM for SKI-AC-1 (IC50: 0.000072 mM, actionin analog); 0.000076 mM for SKI-AC-11101 (IC50: 0.000076 mM, actionin analog); 0.000078 mM for SKI-AC-10 (IC50: 0.000078 mM, actionin analog); 0.000086 mM for SKI-AC-11117 (IC50: 0.000086 mM, actionin analog); 0.00009 mM for SKI-AC-11198 (IC50: 0.000090 mM, actionin analog); 0.000093 mM for SKI-AC-8 (IC50: 0.000093 mM, actionin analog); 0.000097 mM for SKI-AC-6 (IC50: 0.000097 mM, actionin analog); 0.000115 mM for SKI-AC-11118 (IC50: 0.000115 mM, actionin analog); 0.00012 mM for SKI-AC-11188 (IC50: 0.000120 mM, actionin analog); 0.000134 mM for SKI-AC-11119 (IC50: 0.000134 mM, actionin analog); 0.000151 mM for SKI-AC-9 (IC50: 0.000151 mM, actionin analog); 0.000177 mM for SKI-AC-111113 (IC50: 0.000177 mM, actionin analog); 0.000192 mM for SKI-AC-11168 (IC50: 0.000192 mM, actionin analog); 0.0002 mM for SKI-AC-11178 (IC50: 0.000200 mM, actionin analog); 0.000234 mM for SKI-AC-111112 (IC50: 0.000234 mM, actionin analog); 0.000239 mM for SKI-AC-I-19 (IC50: 0.000239 mM, actionin analog); 0.000276 mM for SKI-AC-11114 (IC50: 0.000276 mM, actionin analog); 0.0003 mM for SKI-AC-111114 (IC50: 0.000300 mM, actionin analog); 0.000335 mM for SKI-AC-11116 (IC50: 0.000335 mM, actionin analog); 0.000365 mM for SKI-AC-11112 (IC50: 0.000365 mM, actionin analog); 0.0004 mM for SKI-AC-5 (IC50: 0.000400 mM, actionin analog); 0.0004 mM for SKI-AC-51121 (IC50: 0.000400 mM, actionin analog); 0.000404 mM for SKI-AC-I-18 (IC50: 0.000404 mM, actionin analog); 0.000427 mM for SKI-AC-111110 (IC50: 0.000427 mM, actionin analog); 0.000473 mM for SKI-AC-11115 (IC50: 0.000473 mM, actionin analog); 0.0005 mM for SKI-AC-3 (IC50: 0.000500 mM, actionin analog); 0.0005 mM for SKI-AC-11113 (IC50: 0.000500 mM, actionin analog); 0.0005 mM for SKI-AC-11138 (IC50: 0.000500 mM, actionin analog); 0.0005 mM for SKI-AC-11158 (IC50: 0.000500 mM, actionin analog); 0.000522 mM for SKI-AC-11128 (IC50: 0.000522 mM, actionin analog)
KM: 0.45 mM for formyl-Met-Thr-Met-His; 1.7 mM for formyl-Met-Ala-His-Ala; 11 mM for formyl-Met-Ala-Ser
Localisation: mitochondrion
Source tissue: A-2780 cell; CWR22Rv1 cell; DAUDI cell; DU-145 cell; HEK-293 cell; HeLa cell; HL60 cell; HT-1080 cell; MDA-MB-468 cell; NB-4 cell; PBMC; PC3 cell; RAJI cell; RL cell; SK-BR-3 cell; SK-LC-16 cell; SK-LC-8 cell; Tsu-Pr1 cell; WI-38 cell
pH optimum: 7.4 (activity assay)
Temperature optimum: 25 °C (activity assay)
Names used: HsPDF; Homo sapiens; peptide deformylase

Hu, X.; Nguyen, K.T.; Jiang, V.C.; Lofland, D.; Moser, H.E.; Pei, D. Macrocyclic inhibitors for peptide deformylase: a structure-activity relationship study of the ring size (2004), J. Med. Chem., 47, 4941-4949.
Organisms: Escherichia coli
Protein: def (P0A6K3)
Natural substrates and products: formyl-L-methionyl peptide + H2O -> formate + methionyl peptide
Metals and ions: Co2+
Inhibitors (-): (2R)-N-[(1S)-1-(dimethylcarbamoyl)-2,2-dimethylpropyl]-2-[[formyl(hydroxy)amino]methyl]hexanamide; (2R)-N-[(1S)-5-amino-1-(hexylcarbamoyl)pentyl]-2-[[formyl(hydroxy)amino]methyl]heptanamide; N-(3-tert-butyl-2,5-dioxo-1,4-diaza-cycloheptadec-6-yl)-methyl-N-hydroxy-formamide; N-(3-tert-butyl-2,5-dioxo-1,4-diaza-cyclohexadec-6-yl)-methyl-N-hydroxy-formamide; N-(3-tert-butyl-2,5-dioxo-1,4-diaza-cycloicos-6-yl)-methyl-N-hydroxy-formamide; N-(3-tert-butyl-2,5-dioxo-1,4-diaza-cyclopentadec-6-yl)-methyl-N-hydroxy-formamide; N-(3-tert-butyl-2,5-dioxo-1,4-diaza-cyclotridec-6-yl)-methyl-N-hydroxy-formamide; N-[3-(4-acetamidobutyl)-2,5-dioxo-1,4-diaza-cyclopentadec-6-yl]methyl-N-hydroxy-formamide; N-[3-(4-aminobutyl)-2,5-dioxo-1,4-diazacycloicos-6-yl]methyl-N-hydroxyformamide; N-[3-(4-aminobutyl)-2,5-dioxo-1,4-diazacyclopentadec-6-yl]methyl-N-hydroxyformamide; N2-[(2R)-2-[[formyl(hydroxy)amino]methyl]hexanoyl]-N-phenyl-L-lysinamide
Ki: 0.000011 mM for (2R)-N-[(1S)-1-(dimethylcarbamoyl)-2,2-dimethylpropyl]-2-[[formyl(hydroxy)amino]methyl]hexanamide (DPPI assay); 0.000023 mM for N2-[(2R)-2-[[formyl(hydroxy)amino]methyl]hexanoyl]-N-phenyl-L-lysinamide (DPPI assay); 0.000063 mM for N-(3-tert-butyl-2,5-dioxo-1,4-diaza-cyclotridec-6-yl)-methyl-N-hydroxy-formamide (DPPI assay); 0.000074 mM for (2R)-N-[(1S)-5-amino-1-(hexylcarbamoyl)pentyl]-2-[[formyl(hydroxy)amino]methyl]heptanamide (DPPI assay); 0.000077 mM for N-(3-tert-butyl-2,5-dioxo-1,4-diaza-cycloheptadec-6-yl)-methyl-N-hydroxy-formamide (DPPI assay); 0.000092 mM for N-[3-(4-aminobutyl)-2,5-dioxo-1,4-diazacyclopentadec-6-yl]methyl-N-hydroxyformamide (DPPI assay); 0.000096 mM for N-(3-tert-butyl-2,5-dioxo-1,4-diaza-cyclohexadec-6-yl)-methyl-N-hydroxy-formamide (DPPI assay); 0.000109 mM for N-(3-tert-butyl-2,5-dioxo-1,4-diaza-cyclopentadec-6-yl)-methyl-N-hydroxy-formamide (DPPI assay); 0.000258 mM for N-[3-(4-aminobutyl)-2,5-dioxo-1,4-diazacycloicos-6-yl]methyl-N-hydroxyformamide (DPPI assay); 0.00071 mM for N-[3-(4-acetamidobutyl)-2,5-dioxo-1,4-diaza-cyclopentadec-6-yl]methyl-N-hydroxy-formamide (DPPI assay); 0.0021 mM for N-(3-tert-butyl-2,5-dioxo-1,4-diaza-cycloicos-6-yl)-methyl-N-hydroxy-formamide (DPPI assay)
pH optimum: 7 (AAP PDF inhibition assay); 7 (DPPI PDF inhibition assay)
Temperature optimum: 25 °C (room temperature, AAP PDF inhibition assay); 25 °C (room temperature, DPPI PDF inhibition assay)
Application: medicine (antibacterial activity against clinically significant Gram-positive and Gram-negative pathogens)
Names used: Escherichia coli; peptide deformylase

Howard, M.H.; Cenizal, T.; Gutteridge, S.; Hanna, W.S.; Tao, Y.; Totrov, M.; Wittenbach, V.A.; Zheng, Y.J. A novel class of inhibitors of peptide deformylase discovered through high-throughput screening and virtual ligand screening (2004), J. Med. Chem., 47, 6669-6672.
Organisms: Glycine max
Protein: 3D homology model of the matured soybean PDF2 based on the X-ray structure of the homologous enzyme from Plasmodium falciparum
Natural substrates and products: formyl-L-methionyl peptide + H2O -> formate + methionyl peptide
Metals and ions: Fe2+
Inhibitors (-): 2-thioxo-4-thiazolidinones; actinonin
Application: medicine (peptide deformylase is a promising antibacterial and herbicide target)
Names used: Glycine max; peptide deformylase

Sonke, T.; Kaptein, B.; Wagner, A.F.; Quaedflieg, P.J.; Schultz, S.; Ernste, S.; Schepers, A.; Mommers, J.H.; Broxterman, Q.B. Peptide deformylase as biocatalyst for the synthesis of enantiomerically pure amino acid derivatives (2004), J. Mol. Catal. B, 29, 265-277.
Organisms: Escherichia coli
Natural substrates and products: formyl-L-methionyl peptide + H2O -> formate + methionyl peptide
Substrates and products: (RS)-phenylalanine nitrile + formate <=> (S)-N-formyl-phenylalanine nitrile (product: 99% (S)-enantiomer); N-formyl-1-(1-naphthyl)ethylamine + H2O -> (1R)-1-naphthalen-1-ylethanamine + formate (product: 90% (R)-enantiomer); N-formyl-3-amino-3-phenylpropionic acid + H2O -> (R)-3-amino-3-phenylpropionic acid + formate (product: 100% (R)-enantiomer); N-formyl-alaninol + H2O -> (S)-alaninol + formate (product: 85.6% (S)-enantiomer); N-formyl-alpha-methyl-phenylglycine amide + H2O -> (S)-alpha-methyl-phenylglycine amide + formate (product: 100% (S)-enantiomer); N-formyl-Leu-Tle-NHCH3 + H2O -> (S)-Leu-(S)-Tle-NHCH3 (Tle i.e. tert-leucine; product: Tle i.e. tert-leucine, 94% (S,S)-diastereomer); N-formyl-m-methoxyphenylalanine nitrile + H2O -> (S)-m-methoxyphenylalanine nitrile + formate (product: 99% (S)-enantiomer); N-formyl-Met-Ala + H2O -> Met-Ala + formate; N-formyl-phenylalanine nitrile + H2O -> (S)-phenylalanine nitrile + formate (product: 98.8% (S)-enantiomer); N-formyl-phenylglycine + H2O -> (S)-phenylglycine + formate (product: 99.6% (S)-enantiomer); N-formyl-phenylglycine amide + H2O -> (S)-phenylglycine amide + formate (product: 99.7% (S)-enantiomer); N-formyl-phenylglycinol + H2O -> (S)-phenylglycinol + formate (product: 90.5-93.3% (S)-enantiomer, depending on method); N-formyl-tert-leucine amide + H2O -> (S)-tert-leucine amide + formate (product: 100% (S)-enantiomer); N-formyl-valine nitrile + H2O -> (S)-valine nitrile + formate (product: 98.8% (S)-enantiomer)
kcat: 0.045 s-1 for N-formyl-alpha-methyl-phenylglycine amide (pH 7.2, 37°C); 0.15 s-1 for N-formyl-tert-leucine amide (pH 7.2, 37°C); 0.22 s-1 for N-formyl-alaninol (pH 7.2, 37°C); 0.45 s-1 for N-formyl-1-(1-naphthyl)ethylamine (pH 7.2, 37°C); 0.69-6.3 s-1 for N-formyl-phenylglycinol (pH 7.2, 37°C); 6.08 s-1 for N-formyl-phenylglycinol (pH 7.2, 37°C); 7.1 s-1 for N-formyl-3-amino-3-phenylpropionic acid (pH 7.2, 37°C); 10.6 s-1 for N-formyl-phenylglycine (pH 7.2, 37°C); 29.7 s-1 for N-formyl-valine nitrile (pH 7.2, 37°C); 227 s-1 for N-formyl-phenylglycine amide (pH 7.2, 37°C); 880 s-1 for N-formyl-phenylalanine nitrile (pH 7.2, 37°C); 1370 s-1 for N-formyl-m-methoxyphenylalanine nitrile (pH 7.2, 37°C)
pH optimum: 6-7 (formylation); 7.2 (deformylation)
pH range: 6.1-11.2 (deformylation, nearly constant activity in this range)
Purification: based of one affinity chromatography step, 200 mg of pure Escherichia coli peptide deformylase, EcPDF, were yielded from 1l of culture
Names used: EcPDF; Escherichia coli; peptide deformylase

Leopoldini, M.; Russo, N.; Toscano, M. Role of the metal ion in formyl-peptide bond hydrolysis by a peptide deformylase active site model (2006), J. Phys. Chem. B, 110, 1063-1072.
Organisms: Escherichia coli
Natural substrates and products: formyl-L-methionyl peptide + H2O -> formate + methionyl peptide
Metals and ions: Co2+; Cu2+; Fe2+; Ni2+; Zn2+
Oxidation stability: Fe2+-containing peptide deformylase is very unstable because of its sensibility toward environmental oxygen
Application: medicine (peptide deformylase may be a potential target for designing new antibiotics)
Names used: Escherichia coli; peptide deformylase

Tang, J.; Hernandez, G.; LeMaster, D.M. Increased peptide deformylase activity for N-formylmethionine processing of proteins overexpressed in Escherichia coli: application to homogeneous rubredoxin production (2004), Protein Expr. Purif., 36, 100-105.
Organisms: Escherichia coli
Natural substrates and products: formyl-L-methionyl peptide + H2O -> formate + methionyl peptide
Cloning: Escherichia coli chromosomal def gene is cloned into the pLysS expression plasmid for co-transformation with pET-based expression vectors
Application: biotechnology (to avoid incomplete deformylation for proteins overexressed in Escherichia coli)
Names used: peptide deformylase

Robien, M.A.; Nguyen, K.T.; Kumar, A.; Hirsh, I.; Turley, S.; Pei, D.; Hol, W.G. An improved crystal form of Plasmodium falciparum peptide deformylase (2004), Protein Sci., 13, 1155-1163.
Organisms: Plasmodium falciparum
Natural substrates and products: formyl-L-methionyl peptide + H2O -> formate + methionyl peptide
Variants: Ndelta57PfPDF Cdelta234 (PfPDF variant with truncations of the first aminoterminal 57 acid residues and carboxyl terminus to amino acid residue S234)
pH optimum: 6 (for purified and modified PfPDF)
Crystal structure: 2.2 A, cocrystallized with a synthesized inhibitor - 2.8 A resolution of the unliganded PfPDF
Cloning: into pET29b and pET22b vector for expression in Escherichia coli BL21(DE3) cells
Purification: purified by cation exchange chromatography followed by Co-NTA affinity column chromatography
Application: medicine (potential drug target, antimalarial drugs)
Names used: peptide deformylase; PfPDF